Pathway: protoporphyrin-IX biosynthesis
Organism: Synechococcus sp. (strain CC9311)

Class: Porphyrin-containing compound metabolism

Sub-pathway: 5-aminolevulinate from L-glutamyl-tRNA(Glu)
Step 1 of 2: Glutamyl-tRNA reductase, gene hemA (sync_1686), UniProt Q0I9I2, EC 1.2.1.70
  (S)-4-amino-5-oxopentanoate + tRNA(Glu) + NADP(+) = L-glutamyl-tRNA(Glu) + NADPH + H(+) [RHEA:12344]
  Function: Catalyzes the NADPH-dependent reduction of glutamyl-tRNA(Glu) to glutamate 1-semialdehyde (GSA).
  Evidence for the pathway: by sequence model
Step 2 of 2: Glutamate-1-semialdehyde 2,1-aminomutase, gene hemL (sync_2058), UniProt Q0I8G1, EC 5.4.3.8
  (S)-4-amino-5-oxopentanoate = 5-aminolevulinate [RHEA:14265]
  Cofactors: pyridoxal 5'-phosphate
  Location: Cytoplasm
  Evidence for the pathway: by sequence model

Sub-pathway: coproporphyrinogen-III from 5-aminolevulinate
Step 2 of 4: Porphobilinogen deaminase, gene hemC (sync_2036), UniProt Q0I8I3, EC 2.5.1.61
  4 porphobilinogen + H2O = hydroxymethylbilane + 4 NH4(+) [RHEA:13185]
  Cofactors: dipyrromethane
  Evidence for the pathway: by sequence model
Step 4 of 4: Uroporphyrinogen decarboxylase, gene hemE (sync_1887), UniProt Q0I8Y1, EC 4.1.1.37
  uroporphyrinogen III + 4 H(+) = coproporphyrinogen III + 4 CO2 [RHEA:19865]
  Location: Cytoplasm
  Evidence for the pathway: by sequence model
